Kinase: RIPK1 (receptor interacting serine/threonine kinase 1)
Organism: Homo sapiens
Source: PhosphoSitePlus kinase-substrate dataset
Notation: residue and position, then seven residues on each side, with modifiable residues in lower case

Substrates (2):
- DAB2IP (DAB2 interacting protein): S728 PsPARsSsYSEANEP in DUF3498 (in vivo)
- RIPK1 (receptor interacting serine/threonine kinase 1): S15 NVIKMkssDFLEsAE (in vitro); S166 LAsFkMWskLNNEEH in PK_Tyr_Ser-Thr (in vivo and in vitro); S14 LNVIKMkssDFLEsA (in vitro); S20 kssDFLEsAELDsGG in PK_Tyr_Ser-Thr (in vitro); S161 IADLGLAsFkMWskL in PK_Tyr_Ser-Thr (in vitro)
